Reaction: (2Z,4E)-2-aminomuconate + 2 H(+) + H2O = 2-oxohex-3-enedioic acid + NH4(+)
Mass and charge balanced.

The same reaction in each source database:
- ModelSEED: H2O + o-Aminomuconate = NH3 + (2Z)-5-oxohex-2-enedioate
- ModelSEED: H2O + o-Aminomuconate = NH3 + (2Z,4E)-2-hydroxyhexa-2,4-dienedioate

Names: 2-aminomuconate aminohydrolase; 2-aminomuconate deaminase; 3.5.99.5-RXN.c; 2-aminomuconate deaminase (2-hydroxymuconate-forming)
EC numbers: 3.5.99.11 (2-aminomuconate deaminase (2-hydroxymuconate-forming)); 3.5.99.5 (2-aminomuconate deaminase)
Source identifiers: ModelSEED rxn18182, ModelSEED rxn43835
MetaNetX MNXR198140
